Ammeline
KEGG compound C08733
Also called: 2-Hydroxy-4,6-diamino-1,3,5-triazine

Properties:
* Formula: C3H5N5O
* Exact mass: 127.0494
* Mol weight: 127.11

Reactions:
* Melamine + H2O <=> Ammeline + Ammonia (R06968, EC 3.5.4.45, 3.8.1.8)
* Ammeline + H2O <=> Ammelide + Ammonia (R06969, EC 3.5.4.45)

Pathways:
* Atrazine degradation (map00791)
* Microbial metabolism in diverse environments (map01120)

Cross-references:
* CAS: 645-92-1
* PubChem: 10926
* PDB-CCD: 6AM[PDBj]
* NIKKAJI: J9.460I
